geranyl-diphosphate:2-O,3-dimethylflaviolin geranyltransferase (7-O-geranyl-2-O,3-dimethylflaviolin-forming)
KEGG reaction R11087

Equation
Geranyl diphosphate + 2-O,3-Dimethylflaviolin <=> Diphosphate + 7-O-Geranyl-2-O,3-dimethylflaviolin

Compounds
* Diphosphate (C00013, H4P2O7)
* Geranyl diphosphate (C00341, C10H20O7P2)
* 2-O,3-Dimethylflaviolin (C21001, C12H10O5)
* 7-O-Geranyl-2-O,3-dimethylflaviolin (C21003, C22H26O5)

Substrate-product pairs
* 2-O,3-Dimethylflaviolin / 7-O-Geranyl-2-O,3-dimethylflaviolin (RC01372)

Enzymes
* 7-geranyloxy-5-hydroxy-2-methoxy-3-methylnaphthalene-1,4-dione synthase (EC 2.5.1.125)
